# LCK-SLP76-PLC-gamma-1-LAT complex, pervanadate-activated

Organism: Homo sapiens

## Subunits
Linker for activation of T-cells family member 1 (LAT, UniProt O43561). Required for TCR (T-cell antigen receptor)- and pre-TCR- mediated signaling, both in mature T-cells and during their development. Involved in FCGR3 (low affinity immunoglobulin gamma Fc region receptor III)-mediated signaling in natural killer cells and FCER1 (high affinity immunoglobulin epsilon receptor)-mediated signaling in mast cells. Couples activation of these receptors and their associated kinases with distal intracellular events such as mobilization of intracellular calcium stores, PKC activation, MAPK activation or cytoskeletal reorganization through the recruitment of PLCG1, GRB2, GRAP2, and other signaling molecules
Tyrosine-protein kinase Lck (LCK, UniProt P06239), EC 2.7.10.2. Tyrosine kinase that plays an essential role for the selection and maturation of developing T-cell in the thymus and in mature T-cell function. Is constitutively associated with the cytoplasmic portions of the CD4 and CD8 surface receptors and plays a key role in T-cell antigen receptor(TCR)-linked signal transduction pathways. Association of the TCR with a peptide antigen-bound MHC complex facilitates the interaction of CD4 and CD8 with MHC class II and class I molecules, respectively, and thereby recruits the associated LCK to the vicinity of the TCR/CD3 complex. LCK then phosphorylates tyrosines residues within the immunoreceptor tyrosines-based activation motifs (ITAMs) in the cytoplasmic tails of the TCRgamma chains and CD3 subunits, initiating the TCR/CD3 signaling pathway. In addition, contributes to signaling by other receptor molecules. Associates directly with the cytoplasmic tail of CD2, and upon engagement of the CD2 molecule, LCK undergoes hyperphosphorylation and activation. Also plays a role in the IL2 receptor-linked signaling pathway that controls T-cell proliferative response. Binding of IL2 to its receptor results in increased activity of LCK. Is expressed at all stages of thymocyte development and is required for the regulation of maturation events that are governed by both pre-TCR and mature alpha beta TCR
Lymphocyte cytosolic protein 2 (LCP2, UniProt Q13094)
1-phosphatidylinositol 4,5-bisphosphate phosphodiesterase gamma-1 (PLCG1, UniProt P19174), EC 3.1.4.11. Mediates the production of the second messenger molecules diacylglycerol (DAG) and inositol 1,4,5-trisphosphate (IP3). Plays an important role in the regulation of intracellular signaling cascades. Becomes activated in response to ligand-mediated activation of receptor-type tyrosine kinases, such as PDGFRA, PDGFRB, FGFR1, FGFR2, FGFR3 and FGFR4. Plays a role in actin reorganization and cell migration.